Automatic matches of the figure's words to Homo sapiens gene names (unchecked): GLS, GLI3, POR

Caption: Schematic diagram of working model. In the absence of androgen, the SHH signaling pathway is turned on leading to an upregulation of the downstream effector GLI3. In the presence of wildtype MED12 (left), a constraint is placed on GLI3 signaling thereby leading to regulated GLI3 target gene expression and a subsequent block to progression towards CRPC. When MED12 is either downregulated or mutated (right), the constraint on GLI3 is lifted thereby leading to hyperactivated GLI3 target gene expression and subsequent progression to CRPC.
Paper: Genetic alterations in MED12 promote castration-resistant prostate cancer through modulation of GLI3 signaling. Thu Minh Duong, et al. Mol Biol Res Commun. 2023;12(2):63-70. PMC10382901, F5
Pathway figure: Genetic alterations in MED12 promote castration-resistant prostate cancer through modulation of GLI3 signaling
